Relations of Homo sapiens CENPQ in PhosphoSitePlus, through Pathway Commons

CENPQ has its phosphorylation controlled by PLK1 [PMID 20068231, 21712546, 22424773, 23186163, 23749302, 24719451 and 2 more].